delta-Carotene (cpd05493) in ModelSEED biochemistry

formula C40H56, charge 0, mass 536.0; SMILES CC(C)=CCC/C(C)=C/C=C/C(C)=C/C=C/C(C)=C/C=C/C=C(C)/C=C/C=C(C)/C=C/[C@H]1C(C)=CCCC1(C)C; InChIKey WGIYGODPCLMGQH-GOXCNPTKSA-N

Synonyms: epsilon,psi-carotene

KEGG C08586; MetaCyc CPD1F-115; BiGG dcaro

Formed in:
- alpha-Zeacarotene <=> 2 H+ + delta-Carotene (rxn04770)
- Lycopene => delta-Carotene (rxn04772, EC 5.5.1.18)
Consumed in:
- delta-Carotene => alpha-Carotene (rxn04771, EC 5.5.1.-, 5.5.1.19)
- delta-Carotene => epsilon-Carotene (rxn07631, EC 5.5.1.18)